MNXR200377: reaction in the MetaNetX namespace

Reaction: (L-tryrosyl)adenylate + a tRNATyr = an L-tyrosyl-[tRNATyr] + AMP
Not balanced or not checked.
Compounds:
- (L-tryrosyl)adenylate (MNXM1559684; metacycM:CPD-25513), C19H23N6O9P, charge 0, SMILES NC1=C2N=CN([C@@H]3O[C@H](COP(=O)([O-])OC(=O)[C@@H]([NH3+])CC4=CC=C(O)C=C4)[C@@H](O)[C@H]3O)C2=NC=N1
- a tRNATyr (MNXM90668; metacycM:TYR-tRNAs), C28H34N11O21P3*, charge -3, SMILES [*]OP(=O)([O-])OC[C@H]1O[C@@H](N2C=CC(N)=NC2=O)[C@H](O)[C@@H]1OP(=O)([O-])OC[C@H]1O[C@@H](N2C=CC(N)=NC2=O)[C@H](O)[C@@H]1OP(=O)([O-])OC[C@H]1O[C@@H](N2C=NC3=C(N)N=CN=C32)[C@H](O)[C@@H]1O
- an L-tyrosyl-[tRNATyr] (MNXM16655; metacycM:Charged-TYR-tRNAs), C37H44N12O23P3*, charge -2, SMILES [*]OP(=O)([O-])OC[C@H]1O[C@@H](N2C=CC(N)=NC2=O)[C@H](O)[C@@H]1OP(=O)([O-])OC[C@H]1O[C@@H](N2C=CC(N)=NC2=O)[C@H](O)[C@@H]1OP(=O)([O-])OC[C@H]1O[C@@H](N2C=NC3=C(N)N=CN=C32)[C@H](OC(=O)[C@@H]([NH3+])CC2=CC=C(O)C=C2)[C@@H]1O
- AMP (MNXM728294; chebi:456215), C10H12N5O7P, charge -2, SMILES NC1=NC=NC2=C1N=CN2[C@@H]1O[C@H](COP(=O)([O-])[O-])[C@@H](O)[C@H]1O

The same reaction in each source database:
- MetaCyc RXN-23906: (L-tryrosyl)adenylate + a tRNATyr => an L-tyrosyl-[tRNATyr] + AMP + H+
